Organism: Mus musculus
Source: UbiBrowser, known E3 ligase substrates

Substrates (1):
- Nkx3-1 (NK3 homeobox 1): PMID 22199232

E3 family: RING
E3 ubiquitin ligase: Topors (topoisomerase I binding, arginine/serine-rich)
